Abcg1 (MGI:MGI:107704)
Organism: Mus musculus
Type: Gene Ontology causal activity model

Annotated activities:
- Abcg1 acts causally upstream of or within cholesterol transport [PMID 15319426]